Organism: Homo sapiens

Regulation collected from pathway and interaction resources:
- GHRL (Appetite-regulating hormone) activates [this gene product] [HPRD, Wang; PMID 11196643, 12663466]
- MC4R (Melanocortin receptor 4) activates [this gene product] [HPRD, Wang; PMID 12015205]
- Signalling regulators without a cited paper, each activates [this gene product]: BDNF, GCG, GH1, LEP [Wang]
- Signalling regulators without a cited paper, each inhibits [this gene product]: NTF3, PIK3CG [Wang]
- FOSB+JUN complex induces transcription of [this gene product] [DoRothEA-A, ExTRI, GEREDB, NTNU.Curated, TRRUST; PMID 10854907, 12760745, 15157984, 17081520, 8036020, 8123590, 9572272]
- FOSB+JUNB complex induces transcription of [this gene product] [DoRothEA-A, ExTRI, GEREDB, NTNU.Curated, TRRUST; PMID 10854907, 12760745, 15157984, 17081520, 8036020, 8123590, 9572272]
- FOSB+JUND complex induces transcription of [this gene product] [DoRothEA-A, ExTRI, GEREDB, NTNU.Curated, TRRUST; PMID 10854907, 12760745, 15157984, 17081520, 8036020, 8123590, 9572272]
- FOSL1+JUN complex induces transcription of [this gene product] [DoRothEA-A, ExTRI, GEREDB, NTNU.Curated, TRRUST; PMID 10854907, 12760745, 15157984, 17081520, 8036020, 8123590, 9572272]
- FOSL1+JUNB complex induces transcription of [this gene product] [DoRothEA-A, ExTRI, GEREDB, NTNU.Curated, TRRUST; PMID 10854907, 12760745, 15157984, 17081520, 8036020, 8123590, 9572272]
- FOSL1+JUND complex induces transcription of [this gene product] [DoRothEA-A, ExTRI, GEREDB, NTNU.Curated, TRRUST; PMID 10854907, 12760745, 15157984, 17081520, 8036020, 8123590, 9572272]
- FOSL2+JUN complex induces transcription of [this gene product] [DoRothEA-A, ExTRI, GEREDB, NTNU.Curated, TRRUST; PMID 10854907, 12760745, 15157984, 17081520, 8036020, 8123590, 9572272]
- FOSL2+JUNB complex induces transcription of [this gene product] [DoRothEA-A, ExTRI, GEREDB, NTNU.Curated, TRRUST; PMID 10854907, 12760745, 15157984, 17081520, 8036020, 8123590, 9572272]
- FOSL2+JUND complex induces transcription of [this gene product] [DoRothEA-A, ExTRI, GEREDB, NTNU.Curated, TRRUST; PMID 10854907, 12760745, 15157984, 17081520, 8036020, 8123590, 9572272]
- FOS+JUN complex induces transcription of [this gene product] [DoRothEA-A, ExTRI, GEREDB, NTNU.Curated, TRRUST; PMID 10854907, 12760745, 15157984, 17081520, 8036020, 8123590, 9572272]
- FOS+JUNB complex induces transcription of [this gene product] [DoRothEA-A, ExTRI, GEREDB, NTNU.Curated, TRRUST; PMID 10854907, 12760745, 15157984, 17081520, 8036020, 8123590, 9572272]
- FOS+JUND complex induces transcription of [this gene product] [DoRothEA-A, ExTRI, GEREDB, NTNU.Curated, TRRUST; PMID 10854907, 12760745, 15157984, 17081520, 8036020, 8123590, 9572272]
- JUN complex induces transcription of [this gene product] [DoRothEA-A, ExTRI, GEREDB, NTNU.Curated, TRRUST; PMID 10854907, 12760745, 15157984, 17081520, 8036020, 8123590, 9572272]
- JUNB complex induces transcription of [this gene product] [DoRothEA-A, ExTRI, GEREDB, NTNU.Curated, TRRUST; PMID 10854907, 12760745, 15157984, 17081520, 8036020, 8123590, 9572272]
- JUNB+JUND complex induces transcription of [this gene product] [DoRothEA-A, ExTRI, GEREDB, NTNU.Curated, TRRUST; PMID 10854907, 12760745, 15157984, 17081520, 8036020, 8123590, 9572272]
- JUND complex induces transcription of [this gene product] [DoRothEA-A, ExTRI, GEREDB, NTNU.Curated, TRRUST; PMID 10854907, 12760745, 15157984, 17081520, 8036020, 8123590, 9572272]
- JUN+JUNB complex induces transcription of [this gene product] [DoRothEA-A, ExTRI, GEREDB, NTNU.Curated, TRRUST; PMID 10854907, 12760745, 15157984, 17081520, 8036020, 8123590, 9572272]
- JUN+JUND complex induces transcription of [this gene product] [DoRothEA-A, ExTRI, GEREDB, NTNU.Curated, TRRUST; PMID 10854907, 12760745, 15157984, 17081520, 8036020, 8123590, 9572272]
- JUN (Transcription factor Jun) induces transcription of [this gene product] [DoRothEA-A, ExTRI, GEREDB, NTNU.Curated, PAZAR, RegNetwork, TRED, TRRUST, DoRothEA confidence A; PMID 12760745, 17081520, 8036020, 8123590]
- ESR1 (Estrogen receptor) induces transcription of [this gene product] [ExTRI, GEREDB, NTNU.Curated; PMID 16198490, 16675543, 18562618]
- SP1 (Transcription factor Sp1) induces transcription of [this gene product] [DoRothEA-A, ExTRI, PAZAR, RegNetwork, TRED, TRRUST, DoRothEA confidence A; PMID 12760745, 2376581, 8123590]
- FOS (Protein c-Fos) induces transcription of [this gene product] [ExTRI, GEREDB, TRRUST, DoRothEA confidence D; PMID 15157984, 8036020]
- FOXO1 (Forkhead box protein O1) induces transcription of [this gene product] [SIGNOR, TFactS, DoRothEA confidence D; PMID 16783365, 28270795]
- CREB1 (Cyclic AMP-responsive element-binding protein 1) induces transcription of [this gene product] [ExTRI, KEGG, NTNU.Curated, TRRUST, DoRothEA confidence A; PMID 12967770]
- EGR1 (Early growth response protein 1) induces transcription of [this gene product] [ExTRI, GEREDB, NTNU.Curated; PMID 9572272]
- STAT3 (Signal transducer and activator of transcription 3) induces transcription of [this gene product] [ExTRI, KEGG, NTNU.Curated; PMID 12590942]
- Binding partners, no direction known: CREB3 [KEGG]; NR1H2 [HuRI, Lit-BM-17; PMID 15604093, 21988832]; PMCH [HPRD, SPIKE; PMID 12106685, 16189514]

Intercellular roles and location: extracellular, intracellular, ligand, secreted, transmembrane
SIGNOR pathways: Leptin Signaling

Target: NPY
Identifier: P01303
Protein name: Pro-neuropeptide Y